Ligand: inavolisib
Type: synthetic organic, approved drug

Targets:
1. phosphatidylinositol-4,5-bisphosphate 3-kinase catalytic subunit alpha [PIK3CA] (inhibitor, inhibition; pKi 10.5; human)
2. phosphatidylinositol-4,5-bisphosphate 3-kinase catalytic subunit beta [PIK3CB] (inhibitor, inhibition; pKi 7.0; human)
3. phosphatidylinositol-4,5-bisphosphate 3-kinase catalytic subunit delta [PIK3CD] (inhibitor, inhibition; pKi 7.9; human)
4. phosphatidylinositol-4,5-bisphosphate 3-kinase catalytic subunit gamma [PIK3CG] (inhibitor, inhibition; pKi 7.7; human)